3-carboxy-cis,cis-muconate cycloisomerase
Rhea reaction RHEA:23656

Enzyme classification: EC 5.5.1.2, 3-carboxy-cis,cis-muconate cycloisomerase
Equation: 2-(carboxymethyl)-5-oxo-2,5-dihydro-2-furoate = 3-carboxy-cis,cis-muconate + H(+)
Participants:
- 2-(carboxymethyl)-5-oxo-2,5-dihydro-2-furoate [2-(carboxylatomethyl)-5-oxo-2,5-dihydro-2-furoate(2−)]: CHEBI:57979; formula C7H4O6, charge -2; SMILES O=C([O-])CC1(C(=O)[O-])C=CC(=O)O1
- 3-carboxy-cis,cis-muconate [3-carboxy-cis,cis-muconate(3−)]: CHEBI:57496; formula C7H3O6, charge -3; SMILES O=C([O-])/C=C\C(=C/C(=O)[O-])C(=O)[O-]
- H(+) [hydron]: CHEBI:15378; formula H, charge 1; SMILES [H+]
Reaction SMILES (left to right): O=C([O-])CC1(C(=O)[O-])C=CC(=O)O1>>O=C([O-])/C=C\C(=C/C(=O)[O-])C(=O)[O-].[H+]
Status: approved, chemically balanced.
Gene Ontology function: GO:0047472 3-carboxy-cis,cis-muconate cycloisomerase activity
Cross-references: MetaCyc 5.5.1.2-RXN; KEGG R03307
Comment: Reference: Absolute stereochemical course of the 3-carboxymuconate cycloisomerase from Pseudomonas putida and Acinetobacter calcoaceticus: analysis and implications Chari, R.V.J.; Whitman, C.P.; Kozarich, J.W.; Ngai, K.L.; Ornston, L.N.; J. Am. Chem. Soc. 109, 5514-5519 (1987)

Enzymes curated in Swiss-Prot (5 proteins, 5 organisms):
- Rhodococcus jostii (strain RHA1): pcaB, 3-carboxy-cis,cis-muconate cycloisomerase (C0HMM6; physiological direction right-to-left; experimental; PMID:25558786)
- Acinetobacter baylyi (strain ATCC 33305 / BD413 / ADP1): pcaB, 3-carboxy-cis,cis-muconate cycloisomerase (Q59092)
- Bradyrhizobium diazoefficiens (strain JCM 10833 / BCRC 13528 / IAM 13628 / NBRC 14792 / USDA 110): pcaB, 3-carboxy-cis,cis-muconate cycloisomerase (O31385)
- Pseudomonas aeruginosa (strain ATCC 15692 / DSM 22644 / CIP 104116 / JCM 14847 / LMG 12228 / 1C / PRS 101 / PAO1): pcaB, 3-carboxy-cis,cis-muconate cycloisomerase (Q9I6Q8)
- Pseudomonas putida (Arthrobacter siderocapsulatus): pcaB, 3-carboxy-cis,cis-muconate cycloisomerase (P32427)

Literature: PMID:5916392, PMID:17054713
